A drug

[Properties]
- Formula: C19H23N3O2. C4H4O4
- Exact mass: 441.1900
- Mol weight: 441.48

[Efficacy]
- Hemostatic, Oxytocic

[Targets]
- ADRA1
- ADRA2

[Pathways of the targets]
- Calcium signaling pathway (hsa04020)
- cGMP-PKG signaling pathway (hsa04022)
- Neuroactive ligand-receptor interaction (hsa04080)
- Vascular smooth muscle contraction (hsa04270)

[Metabolism]
- Enzyme: CYP3A4

[Class]
- Neuropsychiatric agent
- DG01964  Ergot alkaloid
- Metabolizing enzyme substrate
- DG01633  CYP3A/CYP3A4 substrate
- DG02913  CYP3A4 substrate

This drug is Ergonovine maleate (USP).
KEGG drug D01163
Also called: Ergometrine maleate (JP19); Ergometrine (TN)

[Classification]
- Anatomical Therapeutic Chemical (ATC) classification > G GENITO URINARY SYSTEM AND SEX HORMONES > G02 OTHER GYNECOLOGICALS > G02A UTEROTONICS > G02AB Ergot alkaloids > G02AB03 Ergometrine
- Drug groups > Neuropsychiatric agent > DG01964  Ergot alkaloid > DG00446  Ergometrine
- Drug groups > Metabolizing enzyme substrate > DG01633  CYP3A/CYP3A4 substrate > DG02913  CYP3A4 substrate > DG00446  Ergometrine
- Target-based classification of drugs > G Protein-coupled receptors > Rhodopsin family > Adrenaline > ADRA1
- Target-based classification of drugs > G Protein-coupled receptors > Rhodopsin family > Adrenaline > ADRA2
- Drugs listed in the Japanese Pharmacopoeia > Chemicals
- Drug metabolizing enzymes and transporters [br08309.html] > Drug metabolizing enzymes

[Comment]
- Ergot alkaloid
- ATC code: G02AB03
- Chemical structure group: DG00446

[Cross-references]
- CAS: 129-51-1
- PubChem: 7848226
- ChEBI: 31554
- LigandBox: D01163
- J-GLOBAL: J257.276A
